# CD4
Organism: Homo sapiens

Complexes listed under this subunit:
1. CD4 x2 [PDB; PDB:1wio, PDB:7t0r, PDB:1wiq, PDB:4q6i, PDB:1wip, PDB:3jwd, PDB:8w90]
2. Interleukin-16 receptor-ligand complex: CD4, IL16 [ComplexPortal; PMID 27231345, 9422780, 9699630, 14755292, 10809960]